Reaction: NADP(+) (MNXM5) + (-)-cis-carveol (MNXM6487) = decanal (MNXM7260) + NADPH (MNXM738702)
Not balanced or not checked.
Compounds:
- NADP(+) (MNXM5; chebi:58349), C21H25N7O17P3, charge -3, SMILES NC(=O)C1=CC=C[N+]([C@@H]2O[C@H](COP(=O)([O-])OP(=O)([O-])OC[C@H]3O[C@@H](N4C=NC5=C4N=CN=C5N)[C@H](OP(=O)([O-])[O-])[C@@H]3O)[C@@H](O)[C@H]2O)=C1
- (-)-cis-carveol (MNXM6487; chebi:227), C10H16O, charge 0, SMILES C=C(C)[C@@H]1CC=C(C)[C@H](O)C1
- decanal (MNXM7260; chebi:31457), C10H20O, charge 0, SMILES CCCCCCCCCC=O
- NADPH (MNXM738702; chebi:57783), C21H26N7O17P3, charge -4, SMILES NC(=O)C1=CN([C@@H]2O[C@H](COP(=O)([O-])OP(=O)([O-])OC[C@H]3O[C@@H](N4C=NC5=C4N=CN=C5N)[C@H](OP(=O)([O-])[O-])[C@@H]3O)[C@@H](O)[C@H]2O)C=CC1

The same reaction in each source database:
- ModelSEED: NADP + 5 H+ + (4R,6R)-cis-Carveol = NADPH + Decanal

Names: alcohol dehydrogenase [NAD(P)+]; ALCOHOL-DEHYDROGENASE-NADP+-RXN.c.metaexp.CPD-10050_CPD-8490_NADP_NADPH; alcohol dehydrogenase [NAD(P)]; alcohol:NAD(P)+ oxidoreductase; aldehyde reductase (NADPH/NADH); retinal reductase; alcohol dehydrogenase [NAD(P)(+)]
EC numbers: 1.1.1.71 (alcohol dehydrogenase [NAD(P)(+)])
Source identifiers: ModelSEED rxn35838
MetaNetX MNXR181174
